SLC33A1 (Homo sapiens): relations recorded in Recon X
Pathway Commons derived these pairs by rule from the database's reactions. Any PMIDs belong to those reactions, and may not test the pair.

SLC33A1 catalyses a step that follows the step catalysed by AACS [PMID 10843999, 12623130, 12739170]; ACAA2 [PMID 6361812, 8132483, 14598172, 18371312, 20195903, 20490924]; ACADM [PMID 6361812, 8132483, 14598172, 20195903, 20490924]; ACAT2 [PMID 12739170, 15733928]; ACLY [PMID 1371749, 2295639, 9096318, 12739170, 19061983, 22102020 and 7 more]; ACOT12 [PMID 238571, 2901103, 10843999, 12739170, 14086739]; ACSM1 [PMID 3297476, 6361812, 8132483, 11470804, 14598172]; ACSS2 [PMID 9096318, 10843999, 12623130, 12739170, 19061983, 22243965]; BBOX1 [PMID 6361812, 8132483, 9753662, 14598172]; CHAT [PMID 10861222, 12739170]; CPT1A [PMID 44, 3955080, 6361812, 7551818, 7977144, 8132483 and 31 more]; CPT1B [PMID 44, 3955080, 6361812, 7551818, 7977144, 8132483 and 31 more]; CPT1C [PMID 44, 3955080, 6361812, 7551818, 7977144, 8132483 and 31 more]; CPT2 [PMID 44, 3955080, 6361812, 7551818, 7977144, 8132483 and 31 more]; CRAT [PMID 3759988, 11257506]; ECHS1 [PMID 6361812, 8132483, 14598172, 20195903, 20490924]; FASN [PMID 11756679, 12739170, 15507492]; HADH [PMID 6361812, 8132483, 14598172, 20195903, 20490924]; IDH1 [PMID 1735445, 1988962, 2355017, 6361812, 7892212, 8132483 and 1 more]; IDH2 [PMID 1735445, 1988962, 2355017, 6361812, 7892212, 8132483 and 1 more]; MLYCD [PMID 10455107, 12739170]; SLC22A5 [PMID 6361812, 8132483, 9933568, 12827517, 12883891, 14598172]; SLC25A20 [PMID 6361812, 8132483, 14598172]; ST8SIA1 [PMID 9199191]; ST8SIA5 [PMID 9199191].
SLC33A1 catalyses a step that precedes the step catalysed by AACS [PMID 10843999, 12623130]; AANAT [PMID 8661026, 12739170]; ACACA [PMID 12739170]; ACACB [PMID 12739170]; ACAT2 [PMID 12739170]; ACLY [PMID 2295639]; ACOT12 [PMID 238571, 2901103, 6109001, 10843999, 12739170, 14086739 and 2 more]; ACOT6 [PMID 9153233, 10092594, 10578051, 10817395, 10944470, 11013297 and 4 more]; ACP2 [PMID 3741411, 6884990, 10884298, 12239217, 12543708, 15026425]; ACP3 [PMID 3741411, 6884990, 10884298, 12239217, 12543708, 15026425]; ACP5 [PMID 3741411, 6884990, 10884298, 12239217, 12543708, 15026425]; ACP6 [PMID 3741411, 6884990, 10884298, 12239217, 12543708, 15026425]; ACSBG2 [PMID 16868315, 17762044]; ACSL1 [PMID 1531127, 15292367]; ACSL3 [PMID 1531127, 15292367]; ACSL4 [PMID 15292367]; ACSL5 [PMID 1531127]; ACSS2 [PMID 10843999, 12623130]; ALDH1A3 [PMID 6884990, 12810727]; ALDH3A1 [PMID 6884990, 12810727]; ALDH3B1 [PMID 6884990, 12810727]; ALDH3B2 [PMID 6884990, 12810727]; ALPG [PMID 3741411, 6884990, 10884298, 12239217, 12543708, 15026425]; ALPI [PMID 3741411, 6884990, 10884298, 12239217, 12543708, 15026425]; ALPL [PMID 3741411, 6884990, 10884298, 12239217, 12543708, 15026425].
SLC33A1 catalyses a step that precedes the step catalysed by ALPP [PMID 3741411, 6884990, 10884298, 12239217, 12543708, 15026425]; BAAT [PMID 9153233, 10092594, 10578051, 10817395, 10884298, 10944470 and 6 more]; CHAT [PMID 10861222, 12739170]; CPT1A [PMID 44, 3955080, 6361812, 7551818, 7977144, 8132483 and 31 more]; CPT1B [PMID 44, 3955080, 6361812, 7551818, 7977144, 8132483 and 31 more]; CPT1C [PMID 44, 3955080, 6361812, 7551818, 7977144, 8132483 and 31 more]; CPT2 [PMID 44, 3955080, 6361812, 7551818, 7977144, 8132483 and 31 more]; CRAT [PMID 3759988, 6361812, 8132483, 11257506, 14598172]; ENPP1 [PMID 3741411, 6884990, 10884298, 12239217, 12543708, 15026425]; FASN [PMID 2669958, 11756679, 12739170, 15507492]; GLYCTK [PMID 4561013, 12815048]; GNPNAT1 [PMID 12739170]; GPD2 [PMID 1924964, 2009071, 2884217, 7341659, 10843999]; HMGCS1 [PMID 1358203, 12739170]; HMGCS2 [PMID 1358203, 12739170]; IDH1 [PMID 1735445, 1988962, 2355017, 6361812, 7892212]; IDH2 [PMID 1735445, 1988962, 2355017, 6361812, 7892212]; LEFTY1 [PMID 438652, 6173037, 10749848, 10884298, 15026425]; NUDT12 [PMID 3741411, 6884990, 10884298, 12239217, 12543708, 15026425]; PYCR1 [PMID 438652, 6173037, 10749848, 10884298, 15026425]; PYCR2 [PMID 438652, 6173037, 10749848, 10884298, 15026425]; PYCR3 [PMID 438652, 6173037, 10749848, 10884298, 15026425]; SAT1 [PMID 12739170, 12803540]; SAT2 [PMID 12739170, 12803540]; SLC25A16 [PMID 14598172].
SLC33A1 catalyses a step that precedes the step catalysed by SLC25A20 [PMID 6361812, 8132483, 14598172]; SLC27A2 [PMID 11591435, 16357361, 16868315, 17495600, 17901542]; SLC27A3 [PMID 16357361, 16868315, 17495600, 17901542]; SLC27A4 [PMID 9, 2009, 10518211, 12856180, 16357361, 16868315 and 3 more]; SLC27A5 [PMID 16357361, 16868315, 17495600, 17901542]; SLC27A6 [PMID 16357361, 16868315, 17495600, 17901542]; SPR [PMID 1735445, 1988962, 2355017, 6361812, 7892212, 8132483 and 1 more].
SLC33A1 controls consumption of N-acetylneuraminyl-(2->8)-N-acetylneuraminyl-(2->8)-N-acetylneuraminyl-(2->3)-beta-D-galactosyl-(1->4)-beta-D-glucosyl-(1<->1')-N-acylsphingosine; acetyl-CoA(4-) [PMID 19061983, 22243965]; alpha-Neu5NAc-(2->8)-alpha-Neu5NAc-(2->3)-beta-D-Gal-(1->4)-beta-D-Glc-(1<->1')-Cer.
SLC33A1 controls production of 9-O-Ac-alpha-Neu5Ac-(2->8)-alpha-Neu5Ac-(2->3)-beta-D-Gal-(1->4)-beta-D-Glc-(1<->1')-Cer; coenzyme A(4-).
SLC33A1 controls transport of the chemical (R)-carnitine [PMID 6361812, 8132483, 14598172]; acetyl-CoA(4-) [PMID 9096318, 12739170, 19061983]; butyryl-CoA(4-) [PMID 6361812, 8132483, 14598172].